yrzP to yraA operon
Bacillus subtilis 168, SubtiWiki

Genes in order:
1. yrzP (BSU_27009): unknown
2. adhA (BSU_27010): thiol-dependent aldehyde dehydrogenase, reduction of aldehydes
3. yraA (BSU_27020): glyoxalase III-like enzyme
